Ortholog: Phycodnaviridae mRNA-capping enzyme
KEGG ortholog K27995

Functional classification:
* KEGG Orthology (KO) > Not Included in Pathway or Brite > Unclassified: genetic information processing > Viral proteins
